HOXA3: pathway-derived functional interactions
Reactome functional interaction network. Organism: Homo sapiens.

HOXA3 is acted on by [expression control] CEBPB, GATA2, MAX, SUZ12, TAL1, TCF12, TFAP2A, TFAP2C.